Lsm5 (MGI:MGI:1913623)
Organism: Mus musculus
Type: Gene Ontology causal activity model

Annotated activities:
- Lsm5 acts causally upstream of or within response to bacterium [PMID 23012479]
- Lsm5 acts causally upstream of or within mRNA catabolic process [GO_REF:0000008]
- Lsm5 has protein binding; input Lsm7 [PMID 11591653]
- Lsm5 has protein heterodimerization activity [GO_REF:0000008]
Other statements:
- Lsm5 (located in cytoplasm) [GO_REF:0000008]